Modulating mechanisms of the Ang/Tie signaling pathway
Insights to Ang/Tie signaling pathway: another rosy dawn for treating retinal and choroidal vascular diseases. Lulu Sha, et al. J Transl Med. 2024;22(NA). PMC11451039, F2

Modulating mechanisms of the Ang/Tie signaling pathway. In a healthy vessel (left), Ang1 binds the extracellular domain of Tie2 and activates Tie2 intracellular signaling pathway at EC-EC junctions. The activated PI3K/Akt signaling pathway mediates the phosphorylation of FOXO1 and transcription of ang2. Akt can also maintain cell survival by inducing eNOS and survivin, and exert anti-apoptotic effects by inhibiting caspase-9 and BAD. Activated Tie2 can inhibit the activation of NF-κB by interacting with ABIN-2, thereby inhibiting the expression of inflammatory genes. Ang1/Tie2 signaling can stabilize vessels by activating the GTPase signaling pathways. RAC1 dephosphorylates MLC2 to stabilize the actin cytoskeleton. Src, the downstream molecule of VEGF/VEGFR2, is sequestered by mDia, thereby prevent phosphorylation and internalization of VEC. In motile/non-contact ECs, Tie2 is localised at the EC-ECM and preferentially activates ERK to conduct cell migration and proliferation. Under inflammatory conditions (middle), cleavage of the Tie1 extracellular domain correlates with the switch of Ang2 from an agonist to an antagonist of Tie2. Suppression of Tie2 signaling pathway leads to cytoskeleton instability, inflammation, pericyte detachment and Ang2 positive feedback formation. At this point, VE-PTP inhibits the intracellular domain of Tie2. The meaning of the symbols involved in the figure (right). Created with BioRender.com

Text mining of the figure suggests these Homo sapiens genes: CDH5, RHOA, RAC1, SRC, FOXO1, BAD, ICAM1, VCAM1
